# Bifunctional protein folD (folD, b0529, UniProt P24186); also called Methylenetetrahydrofolate dehydrogenase, Methenyltetrahydrofolate cyclohydrolase

Organism: Escherichia coli K-12 MG1655
EC: 1.5.1.5, 3.5.4.9
General function: Involved in nucleotide binding
Specific function: Catalyzes the oxidation of 5,10- methylenetetrahydrofolate to 5,10-methenyltetrahydrofolate and then the hydrolysis of 5,10-methenyltetrahydrofolate to 10- formyltetrahydrofolate. This enzyme is specific for NADP

## Pathways
Glyoxylate and dicarboxylate metabolism (ec00630); Metabolic pathways (eco01100); Microbial metabolism in diverse environments (ec01120); One carbon pool by folate (ec00670); Reductive carboxylate cycle (CO2 fixation) (ec00720)

## Reactions
10-Formyltetrahydrofolate + Hydrogen ion <=> 5,10-Methenyltetrahydrofolic acid + Water
5,10-Methenyltetrahydrofolic acid + NADPH => 5,10-Methylene-THF + NADP

## Metabolites
5,10-Methenyltetrahydrofolate; 5,10-Methylene-THF; Hydrogen ion; N10-Formyl-THF; NADP; NADPH; Water

## Gene Ontology
Function: binding; catalytic activity
Process: cellular aromatic compound metabolic process; cellular metabolic process; folic acid and derivative biosynthetic process; folic acid and derivative metabolic process; metabolic process

## References
PMID 9278503, PMID 1748668, PMID 16738553, PMID 10386884